11-hydroxystrychnine + S-adenosyl-L-methionine = alpha-colubrine + S-adenosyl-L-homocysteine + H(+)
Rhea reaction RHEA:81331

Left side:
- 11-hydroxystrychnine: CHEBI:231863; formula C21H23N2O3, charge 1; SMILES O=C1C[C@@H]2OCC=C3C[NH+]4CC[C@]56c7ccc(O)cc7N1[C@H]5[C@H]2[C@H]3C[C@H]46
- S-adenosyl-L-methionine [S-adenosyl-L-methionine zwitterion]: CHEBI:59789; formula C15H23N6O5S, charge 1; SMILES C[S+](CC[C@H]([NH3+])C(=O)[O-])C[C@H]1O[C@@H](n2cnc3c(N)ncnc32)[C@H](O)[C@@H]1O
Right side:
- alpha-colubrine [α-colubrine(1+)]: CHEBI:231864; formula C22H25N2O3, charge 1; SMILES COc1ccc2c(c1)N1C(=O)C[C@@H]3OCC=C4C[NH+]5CC[C@@]26[C@@H]1[C@H]3[C@H]4C[C@H]56
- S-adenosyl-L-homocysteine [S-adenosyl-L-homocysteine zwitterion]: CHEBI:57856; formula C14H20N6O5S, charge 0; SMILES Nc1ncnc2c1ncn2[C@@H]1O[C@H](CSCC[C@H]([NH3+])C(=O)[O-])[C@@H](O)[C@H]1O
- H(+) [hydron]: CHEBI:15378; formula H, charge 1; SMILES [H+]
Reaction SMILES (left to right): [H][C@@]12N3C(=O)C[C@]4([H])OCC=C5C[NH+]6CC[C@@]1(C1=CC=C(O)C=C13)[C@]6([H])C[C@]5([H])[C@]24[H].C[S+](CC[C@H]([NH3+])C(=O)[O-])C[C@H]1O[C@@H](N2C=NC3=C2N=CN=C3N)[C@H](O)[C@@H]1O>>[H][C@@]12N3C(=O)C[C@]4([H])OCC=C5C[NH+]6CC[C@@]1(C1=CC=C(OC)C=C13)[C@]6([H])C[C@]5([H])[C@]24[H].NC1=NC=NC2=C1N=CN2[C@@H]1O[C@H](CSCC[C@H]([NH3+])C(=O)[O-])[C@@H](O)[C@H]1O.[H+]
Status: approved, chemically balanced.
Cross-references: MetaCyc RXN-24566

Literature: PMID:35794473
